Regulated entity: GSS
Type: protein
Organism: Homo sapiens
Identifier: P48637
Protein name: Glutathione synthetase

Curated causal relations that act on it:
- NFE2L2 (Nuclear factor erythroid 2-related factor 2) increases the expression of GSS by transcriptional regulation.
  Evidence (PMID 39534872; Homo sapiens): NFE2L2 is stabilized and translocates to the nucleus, where it dimerizes with sMAF proteins. This complex binds to AREs to mediate the transcription of genes involved in iron metabolism, GSH metabolism, and ROS detoxification.Importantly, GCLC, GCLM, GSS, and GSR are transcriptional targets of NFE2L2. Their upregulation is implicated in conferring resistance to ferroptosis across various contexts, including chemotherapy and radiation therapy